SNAP23: innate immunity interactions
Curated in InnateDB. Organism: Homo sapiens.

Complex of 4 interactors (physical association). anti bait coimmunoprecipitation, blood platelet, PMID 25244094
Complex of 5 interactors (physical association). anti bait coimmunoprecipitation, blood platelet, PMID 25244094